Organism: Homo sapiens

Regulation collected from pathway and interaction resources:
- FOXP3 (Forkhead box protein P3) regulates transcription of [this gene product] [HTRIdb; PMID 20554955]

Intercellular roles and location: intracellular

Target: NKX2-4
Identifier: Q9H2Z4
Protein name: Homeobox protein Nkx-2.4